hsa-miR-181c-3p
Homo sapiens, DIANA-TarBase

Experimentally supported targets (92):
- ACBD3 (acyl-CoA binding domain containing 3)
- ACSL1 (acyl-CoA synthetase long chain family member 1)
- ADCY9 (adenylate cyclase 9)
- AFAP1 (actin filament associated protein 1)
- AKAP13 (A-kinase anchoring protein 13)
- ATAD2 (ATPase family AAA domain containing 2)
- ATP5MC3 (ATP synthase membrane subunit c locus 3)
- ATXN1 (ataxin 1)
- B4GALT3 (beta-1,4-galactosyltransferase 3)
- BEX1 (brain expressed X-linked 1)
- C10orf88 (chromosome 10 open reading frame 88)
- C3orf38 (chromosome 3 open reading frame 38)
- CALM1 (calmodulin 1)
- CCNA2 (cyclin A2)
- CD44 (CD44 molecule (IN blood group))
- CD47 (CD47 molecule)
- CDK7 (cyclin dependent kinase 7)
- CHD3 (chromodomain helicase DNA binding protein 3)
- CLCN6 (Cl-/H+ antiporter 6)
- CTTNBP2NL (CTTNBP2 N-terminal like)
- DAPK1 (death associated protein kinase 1)
- DYNC2LI1 (dynein cytoplasmic 2 light intermediate chain 1)
- EHD1 (EH domain containing 1)
- EI24 (EI24 autophagy associated transmembrane protein)
- EPAS1 (endothelial PAS domain protein 1)
- FBXO28 (F-box protein 28)
- FBXO45 (F-box protein 45)
- FOXO1 (forkhead box O1)
- GLS (glutaminase)
- HDLBP (high density lipoprotein binding protein)
- HIPK1 (homeodomain interacting protein kinase 1)
- IL1B (interleukin 1 beta)
- JMJD1C (jumonji domain containing 1C)
- LAPTM4A (lysosomal protein transmembrane 4 alpha)
- LSM14A (LSM14A mRNA processing body assembly factor)
- LUM (lumican)
- MATR3 (matrin 3)
- MDFIC (MyoD family inhibitor domain containing)
- MDM2 (MDM2 proto-oncogene)
- MED1 (mediator complex subunit 1)
- MYC (MYC proto-oncogene, bHLH transcription factor)
- MYO5A (myosin VA)
- N4BP2L1 (NEDD4 binding protein 2 like 1)
- NAV1 (neuron navigator 1)
- NFKBIZ (NFKB inhibitor zeta)
- NPIPB4 (nuclear pore complex interacting protein family member B4)
- NRIP1 (nuclear receptor interacting protein 1)
- OGT (O-linked N-acetylglucosamine (GlcNAc) transferase)
- PANX1 (pannexin 1)
- PAPOLA (poly(A) polymerase alpha)
- PIAS1 (protein inhibitor of activated STAT 1)
- PLS3 (plastin 3)
- PPFIBP1 (PPFIB scaffold protein 1)
- PPL (periplakin)
- RAB22A (RAB22A, member RAS oncogene family)
- RAD51AP1 (RAD51 associated protein 1)
- RALGPS2 (Ral GEF with PH domain and SH3 binding motif 2)
- RESF1 (retroelement silencing factor 1)
- RNF111 (ring finger protein 111)
- RPL36AL (ribosomal protein L36a like)
- RTL5 (retrotransposon Gag like 5)
- SEC23B (SEC23 homolog B, COPII component)
- SELENOI (selenoprotein I)
- SEPTIN10 (septin 10)
- SETD5 (SET domain containing 5)
- SLC38A2 (solute carrier family 38 member 2)
- SLC39A9 (solute carrier family 39 member 9)
- SLC5A3 (solute carrier family 5 member 3)
- SPARC (secreted protein acidic and cysteine rich)
- SPRED1 (sprouty related EVH1 domain containing 1)
- SRRM2 (serine/arginine repetitive matrix 2)
- SRSF3 (serine and arginine rich splicing factor 3)
- TGIF1 (TGFB induced factor homeobox 1)
- TMCC1 (transmembrane and coiled-coil domain family 1)
- TNRC6A (trinucleotide repeat containing adaptor 6A)
- TOP1 (DNA topoisomerase I)
- TPT1 (tumor protein, translationally-controlled 1)
- TRIM71 (tripartite motif containing 71)
- TXNIP (thioredoxin interacting protein)
- UBE2W (ubiquitin conjugating enzyme E2 W)
- UBQLN2 (ubiquilin 2)
- UBTD2 (ubiquitin domain containing 2)
- UBXN7 (UBX domain protein 7)
- UGGT1 (UDP-glucose glycoprotein glucosyltransferase 1)
- USP38 (ubiquitin specific peptidase 38)
- UTP23 (UTP23 small subunit processome component)
- VCL (vinculin)
- WDR1 (WD repeat domain 1)
- WDR45B (WD repeat domain 45B)
- ZBTB21 (zinc finger and BTB domain containing 21)
- ZMYM2 (zinc finger MYM-type containing 2)
- ZNF217 (zinc finger protein 217)
